Pathway figure: Protein functional interactome network for differentially expressed proteins identified in Pancreatic ductal adenocarcinoma (PDAC) tissue; down-regulated proteins (A) and up-regulated proteins (B)
Paper: Omics Approaches in Pancreatic Adenocarcinoma. Iranzu González-Borja, et al. Cancers (Basel). 2019 Aug;11(8):1052. PMC6721316, Figure 1
Automatic matches of the figure's words to Homo sapiens gene names (unchecked): HLA-C, PRELP, LUM, STOM, PSAP, PLEC, HEXB, RPSA, TBCA, CTRC, DES, ARPC4, TKT, PROA, GAMT, AR, RPLP0, AHNAK, APOE, SND1, TES

Caption: Protein functional interactome network for differentially expressed proteins identified in Pancreatic ductal adenocarcinoma (PDAC) tissue; down-regulated proteins (A) and up-regulated proteins (B). Using STRING software, proteins are represented as nodes, and interactions with continuous lines representing functional association. The closets subsets of proteins share functionalities. In the figure, some functional pathways have been highlighted with color codes representing proteins that belong to the same pathway. Regulated exocytosis (red), mRNA metabolic process (green), ribosomal (purple), neutrophil degranulation (blue) and structural molecule activity (dark green).
